Class: enzyme

Members:
poly(ADP-ribose) polymerase 1: PARP1 (poly(ADP-ribose) polymerase 1)
poly(ADP-ribose) polymerase 2: PARP2 (poly(ADP-ribose) polymerase 2)
tankyrase: TNKS (tankyrase)
tankyrase 2: TNKS2 (tankyrase 2)
poly(ADP-ribose) glycohydrolase: PARG (poly(ADP-ribose) glycohydrolase)

Target family: Poly ADP-ribosylating PARPs and poly(ADP-ribose) glycohydrolase